Pathway figure: Pathophysiological events involving astrocytes in AD
Paper: Involvement of Astrocytes in Alzheimer’s Disease from a Neuroinflammatory and Oxidative Stress Perspective. Rodrigo E. González-Reyes, et al. Front Mol Neurosci. 2017;10:427. PMC5742194, F1

Caption: Pathophysiological events involving astrocytes in AD. Schematic representation of the molecular mechanisms linking the NF-κB pathway activation to AD pathogenesis. OS, abnormal neuroinflammatory response, and excitotoxic neuronal damage are related to several pathways of astrocyte dysfunction. In black are the elements common to the three mechanisms, namely the Aβ/RAGE/NF-kB interaction. In blue are the elements related to neuroinflammation. In red the elements related to OS. In green the elements related to neurotoxicity/excitotoxicity. Aβ, amyloid-beta; RAGE, receptor for advanced glycation products; NF-κB, nuclear factor kappa-light-chain-enhancer of activated B cells; iNOS, inducible nitric oxide synthase; RNS, reactive nitrogen species, ROS, reactive oxygen species; LP, lipid peroxidation; TNFα, tumor necrosis factor alpha; IL, interleukin; GSH, glutathione; SOD, superoxide dismutase; EAAT, excitatory amino acid transporter; BACE1, beta-secretase 1; NMDA, N-methyl-D-aspartate receptor; AMPA, α-amino-3-hydroxy-5-methyl-4-isoxazolepropionic acid; NADPH oxidase, nicotinamide adenine dinucleotide phosphate oxidase; Ca++, calcium; ABCC1, ATP-binding cassette subfamily C member 1.
